Relations of Homo sapiens SPTAN1 in Comparative Toxicogenomics Database, through Pathway Commons
Gene-to-gene relations here were derived automatically, often by joining two papers through a shared chemical. They need not mean that one gene acts on the other.

SPTAN1 has its expression controlled by FGF2 [PMID 37664457]; INS [PMID 28628672].
SPTAN1 has its state changed by ABCB1 [PMID 25728017, 28903495]; ALAD [PMID 16341691, 19515364, 20510440, 28903495, 30025905, 30081045]; ALDH1A1 [PMID 16826196, 27793605]; ALDH1A2 [PMID 10862743, 12547725, 16166285, 16368932, 16818722, 16826196 and 4 more]; ALDH1A3 [PMID 16207763, 16826196, 16836633, 17473173, 17526768, 18831967 and 1 more]; ALDH2 [PMID 28212632, 28903495]; AQP7 [PMID 11972053, 32406909]; AQP9 [PMID 11972053, 19341753, 32406909]; AS3MT [PMID 28537708, 32406909]; BACH1 [PMID 28903495, 36096218]; CTSL [PMID 23968587, 32406909]; CYP26A1 [PMID 16826196, 18059332]; CYP26B1 [PMID 16826196, 29379198]; CYP2E1 [PMID 11929631, 22366341]; GCLM [PMID 25728017, 28903495]; GSTO1 [PMID 16930657, 32406909]; GSTT1 [PMID 25728017, 28903495]; HCAR2 [PMID 16386710, 16826196]; HCAR3 [PMID 16386710, 16826196]; HECTD4 [PMID 28212632, 28903495]; HMOX1 [PMID 16826196, 21660147]; IFNB1 [PMID 16826196]; MT2A [PMID 22005883, 28903495]; MYL2 [PMID 28212632, 28903495]; OGA.
SPTAN1 has its state changed by PNP [PMID 12928150, 19248796, 32406909]; PPARG [PMID 16826196]; PTGDS [PMID 16386710, 16826196]; PTGS1 [PMID 16386710, 16826196]; RDH10 [PMID 16826196, 16982809]; SDR16C5 [PMID 16826196, 27793605]; SLC11A2 [PMID 25483413, 28903495]; SLC31A1 [PMID 21516125, 25594011]; SLC4A7 [PMID 17687451, 28903495]; SLCO1B1 [PMID 16479312, 32406909]; STIM1 [PMID 24953315, 28903495]; TRPC1 [PMID 24953315, 28903495]; VDR [PMID 19515364, 20692022, 23433214, 28903495].
SPTAN1 is affected by (6aR,11aS,11bR)-10-acetyl-11-hydroxy-7,7-dimethyl-2,6,6a,7,11a,11b-hexahydro-9H-pyrrolo[1',2':2,3]isoindolo[4,5,6-cd]indol-9-one [PMID 21516125]; (Z)-3-(4-iodophenyl)-2-mercaptoacrylic acid [PMID 20484155]; 17beta-estradiol [PMID 23019147]; 2,3,7,8-tetrachlorodibenzodioxine [PMID 17101203]; 3-isobutyl-1-methyl-7H-xanthine [PMID 28628672]; 5-aza-2'-deoxycytidine [PMID 17064661]; 5-fluorouracil [PMID 34151400]; Arsenic Trioxide [PMID 12852829, 20458559]; Bisphenol B [PMID 34186270]; CGP 52608 [PMID 28238834]; Calpeptin [PMID 19848398]; Copper [PMID 30911355]; Dehydroeburicoic acid [PMID 19848398]; FR900359 [PMID 37730182]; Lactic Acid [PMID 30851411]; Resveratrol [PMID 20484155, 23557933]; Selenium [PMID 19244175]; Vitamin E [PMID 19244175]; acetylsalicylic acid [PMID 15456535, 15928584]; acrolein [PMID 32699268]; aflatoxin B1 [PMID 30157460]; all-trans-retinoic acid [PMID 16826196, 33167477]; alpha-pinene [PMID 32699268]; arsenite(3-) [PMID 32406909]; atrazine [PMID 18585445].
SPTAN1 is affected by benzo[a]pyrene [PMID 32717239]; bisphenol A [PMID 32145629, 37567409]; bisphenol F [PMID 28628672, 34186270]; butan-1-ol [PMID 29432896]; caffeine [PMID 35688186]; chelator [PMID 30911355]; chelerythrine [PMID 26124276]; cisplatin [PMID 21516125, 27392435]; cobalt dichloride [PMID 19376846]; copper(II) oxide [PMID 25470785]; cyclosporin A [PMID 20106945, 27989131]; cylindrospermopsin [PMID 27494769]; depsipeptide [PMID 17064661]; dexamethasone [PMID 15576458, 28628672]; dicrotophos [PMID 28302478]; diethyl fumarate [PMID 21105742]; diethyl maleate [PMID 21105742]; dimethyl maleate [PMID 21105742]; doxorubicin [PMID 29803840]; enzyme inhibitor [PMID 23301498]; gallic acid [PMID 34408198]; gold molecular entity [PMID 34973136]; indometacin [PMID 28628672]; ivermectin [PMID 32959892]; ketoconazole [PMID 36621641].
SPTAN1 is affected by lead(0) [PMID 28903495]; methotrexate [PMID 21678067]; methylarsonous acid [PMID 23487506]; ozone [PMID 32699268]; paracetamol [PMID 21420995, 22230336, 26690555]; ribonucleotide; staurosporine [PMID 21683092, 26124276]; styrene oxide [PMID 11929631]; tert-butyl hydroperoxide [PMID 15336504]; urethane [PMID 28818685]; valproic acid [PMID 21427059, 25979313, 28001369, 29154799]; volatile organic compound [PMID 32699268]; zoledronic acid [PMID 28871336].
SPTAN1 is in a complex with G3BP1; RORA.